Text mining of the figure suggests these Homo sapiens genes: APP, APOE, RAC1
Text mining of the figure suggests these Mus musculus genes: App, Apoe, Rac1

Caption: Schematic model of APPNEVs carrying APOE downregulate F‐actin polymerization signaling to inhibit synapse formation in AD. During AD progression, EVs derived from APP/PS1 neurons transport APOE into healthy neurons, potentially interacting with neuronal APOE receptors (LRP1, LDLR, VLDLR) to transduction the signaling. This signaling inhibits Rac1‐GTP activation and subsequently downregulates F‐actin polymerization through the Rac1–N‐WASP–Arp2/3 pathway. Disruption of this pathway impairs mature synapse formation, ultimately converting healthy neurons into synaptically damaged neurons and exacerbating AD progression
Paper: Neuronal Extracellular Vesicles Carrying APOE Downregulate Filament Actin Polymerization Signaling to Inhibit Synapse Formation in Alzheimer's Disease. Yang Yu, et al. J Extracell Vesicles. 2026 Mar 10;15(3). PMC12974907, F7
Pathway figure: APPNEVs carrying APOE downregulate F‐actin polymerization signaling to inhibit synapse formation in AD
